Predicted human protein complexes, hu.MAP 2.0, confidence level 1 of 5 (1 is the highest)

Complex 00037: PRKAR1A, PRKACB
Complex 00075: PPIL1, SNW1
Complex 00084: PRKAR2A, PRKACA
Complex 00268: GNPDA2, GNPDA1
Complex 00309: DCP1A, EDC3
Complex 00321: FAM90A1, BRD4, BRD3, FAM90A5P, FAM90A26
Complex 00329: RABGGTB, PTAR1
Complex 00340: ILF3, ILF2, ZFR
Complex 00360: DUSP9, DUSP7
Complex 00450: PARD6B, PRKCI, PRKCZ
Complex 00474: HAUS4, HAUS2, HAUS7, HAUS1
Complex 00484: RPL37A, RPS15, RPS13, RPLP2
Complex 00531: NAP1L4, NAP1L1
Complex 00553: FAM153A, FAM153B, FAM153CP
Complex 00596: ELOB, ELOC
Complex 00605: PRPF31, PRPF4, SART1, PRPF3
Complex 00614: TUBB2A, TUBB7P
Complex 00621: WIPF1, NCK2
Complex 00748: GK, GK3P
Complex 00791: RACGAP1, KIF23
Complex 00795: STK25, STK24
Complex 00833: ITLN1, ITLN2
Complex 00852: SMURF2, SMURF1
Complex 00858: HOMER1, HOMER3, HOMER2
Complex 00901: MCM4, MCM2, MCM6
Complex 00933: PDLIM1, ACTN3
Complex 00982: DLST, OGDH
Complex 00994: EXOSC2, EXOSC4
Complex 01027: ANAPC4, ANAPC1, CDC27, CDC23, CDC16
Complex 01053: RASSF8, PARD3
Complex 01114: AP2M1, AAK1
Complex 01135: TERF1, TINF2
Complex 01140: PGAM2, PGAM4
Complex 01215: SPTAN1, SPTBN1
Complex 01219: TEAD2, TEAD4
Complex 01254: HADHB, HADHA
Complex 01259: BCAR3, BCAR1
Complex 01262: ADH1C, ADH1B
Complex 01295: THOC6, THOC2, THOC1, THOC7, THOC5
Complex 01349: IARS1, LARS1, AIMP2